# glycolysis and pyruvate dehydrogenase

Organism: Pseudomonas aeruginosa PAO1
Source: PAMDB

## Reactions of these enzymes among the pathway's metabolites
1. Fructose 6-phosphate + Phosphate => Fructose 1,6-bisphosphate + Water; enzyme: Fructose-1,6-bisphosphatase class 1 (fbp)

## Proteins
Enolase (eno, PA3635); Fructose-1,6-bisphosphatase class 1 (fbp, PA5110); Glucose-6-phosphate isomerase (pgi, PA4732); Phosphoenolpyruvate synthase (ppsA, PA1770); Phosphoglycerate kinase (pgk, PA0552); Triosephosphate isomerase (tpiA, PA4748)

## Metabolites
Adenosine diphosphate; Coenzyme A; Phosphate; Dihydroxyacetone phosphate; NADH; S-Acetyldihydrolipoamide; Mannitol 1-phosphate; Carbon dioxide; Water; Pyruvic acid; Phosphoenolpyruvic acid; 2-Phospho-D-glyceric acid; Beta-D-Glucose 6-phosphate; Adenosine monophosphate; Beta-D-Glucose; Hydrogen Ion; Adenosine triphosphate; Mannitol; 3-Phosphoglyceric acid; NAD; Dihydrolipoamide; Fructose 6-phosphate; Succinyl-CoA; Fructose 1,6-bisphosphate; D-Glyceraldehyde 3-phosphate; (S)-Succinyldihydrolipoamide; Acetyl-CoA; Glyceric acid 1,3-biphosphate